Pxk (MGI:MGI:1289230)
Organism: Mus musculus
Type: Gene Ontology causal activity model

Other statements:
- Pxk (part of protein-containing complex) [PMID 17606467]